tRNA(Leu) (cpd11916) in ModelSEED biochemistry

formula C10H12N5O3R, charge 0, mass 251.0

KEGG C01645; BiGG trnaleu

Formed in:
- 4.2 ATP + 0.05 L-Lysyl-tRNA + 0.13 L-Alanyl-tRNA + 0.07 L-Leucyl-tRNA + 0.03 L-Arginyl-tRNA + 0.04 Gln-tRNA(Gln) + 0.2 Glycyl-tRNA(Gly) + 0.02 L-Methionyl-tRNA + 0.04 L-Seryl-tRNA(Ser) + 0.08 L-Valyl-tRNA(Val) + 0.04 L-Prolyl-tRNA(Pro) + 0.02 L-Tyrosyl-tRNA(Tyr) + 0.04 L-Aspartyl-tRNA(Asp) + 0.04 L-Glutamyl-tRNA-Glu + 0.01 L-Histidyl-tRNA(His) + 0.05 L-Threonyl-tRNA(Thr) + 0.02 L-Cysteinyl-tRNA(Cys) + 0.05 L-Isoleucyl-tRNA(Ile) + 0.04 Asn-tRNA(Asn) + 0.02 L-Phenylalanyl-tRNA(Phe) + 0.01 L-Tryptophanyl-tRNA(Trp) <=> 4.2 ADP + 4.2 Phosphate + 0.0988 Protein + 0.02 tRNA(Tyr) + 0.13 tRNA(Ala) + 0.03 tRNA(Arg) + 0.04 tRNA(Asn) + 0.04 tRNA(Asp) + 0.02 tRNA(Cys) + 0.04 tRNA(Gln) + 0.04 tRNA-Glu + 0.2 tRNA(Gly) + 0.01 tRNA(His) + 0.05 tRNA(Ile) + 0.07 tRNA(Leu) + 0.05 tRNA(Lys) + 0.02 tRNA(Met) + 0.02 tRNA(Phe) + 0.04 tRNA(Pro) + 0.04 tRNA(Ser) + 0.05 tRNA(Thr) + 0.01 tRNA(Trp) + 0.08 tRNA(Val) (rxn12192)
- 19974 H2O + 19944 GTP + 1083 L-Alanyl-tRNA + 777 L-Leucyl-tRNA + 449 L-Arginyl-tRNA + 524 Gln-tRNA(Gln) + 934 Glycyl-tRNA(Gly) + 257 L-Methionyl-tRNA + 598 L-Seryl-tRNA(Ser) + 596 L-Valyl-tRNA(Val) + 436 L-Prolyl-tRNA(Pro) + 253 L-Tyrosyl-tRNA(Tyr) + 660 L-Aspartyl-tRNA(Asp) + 612 L-Glutamyl-tRNA-Glu + 177 L-Histidyl-tRNA(His) + 566 L-Threonyl-tRNA(Thr) + 107 L-Cysteinyl-tRNA(Cys) + 506 L-Isoleucyl-tRNA(Ile) + 507 Asn-tRNA(Asn) + 330 L-Phenylalanyl-tRNA(Phe) + 125 L-Tryptophanyl-tRNA(Trp) + 505 L-Lysine-tRNA (Lys) <=> 19944 Phosphate + 19944 GDP + 28346 H+ + 253 tRNA(Tyr) + 1083 tRNA(Ala) + 449 tRNA(Arg) + 507 tRNA(Asn) + 660 tRNA(Asp) + 107 tRNA(Cys) + 524 tRNA(Gln) + 612 tRNA-Glu + 934 tRNA(Gly) + 177 tRNA(His) + 506 tRNA(Ile) + 777 tRNA(Leu) + 505 tRNA(Lys) + 257 tRNA(Met) + 330 tRNA(Phe) + 436 tRNA(Pro) + 598 tRNA(Ser) + 566 tRNA(Thr) + 125 tRNA(Trp) + 596 tRNA(Val) + protein for shewanella MR-1 (aerobic growth) (rxn13742)
- L-Leucyl-tRNA <=> tRNA(Leu) + L-Leucine_biomass (rxn31122)
- L-Leucyl-tRNA <=> tRNA(Leu) + C00123_biomass (rxn31614)
- Protein + L-Leucyl-tRNA <=> tRNA(Leu) + L-Leucyl-protein (rxn39425)
- L-Leucyl-tRNA + L-Phenylalanyl-tRNA(Phe) <=> tRNA(Leu) + tRNA(Phe) + Cyclo(L-leucyl-L-phenylalanyl) (rxn40165, EC 2.3.2.20)
- 2 L-Leucyl-tRNA <=> 2 tRNA(Leu) + Cyclo(L-leucyl-L-leucyl) (rxn40167, EC 2.3.2.22)
- L-Leucyl-tRNA + N-terminal L-lysyl-[protein] <=> H+ + tRNA(Leu) + N-terminal L-leucyl-L-lysyl-[protein] (rxn48748)
- L-Leucyl-tRNA + N-terminal L-glutamyl-[protein] <=> H+ + tRNA(Leu) + N-terminal-L-leucyl-L-glutamyl-Protein (rxn52952)
- L-Leucyl-tRNA + N-terminal L-arginyl-[protein] <=> H+ + tRNA(Leu) + N-terminal L-leucyl-L-arginyl-[protein] (rxn52953)
- L-Leucyl-tRNA + N-terminal L-aspartyl-[protein] <=> H+ + tRNA(Leu) + N-terminal-L-leucyl-L-aspartyl-Protein (rxn52954)
Consumed in:
- ATP + L-Leucine + tRNA(Leu) <=> PPi + AMP + H+ + L-Leucyl-tRNA (rxn06441, EC 6.1.1.4)